RNF115: pathway-derived functional interactions
Reactome functional interaction network. Organism: Homo sapiens.

- RNF115 acts on [catalysis, same complex, shared input] UBE2A.
- RNF115 acts on and is acted on by [catalysis, same complex, shared input] RPS27A, UBA52, UBB, UBC.
- RNF115 acts on and is acted on by [catalysis, shared input] BTRC, CCNF, CUL1, DTX3L, FBXL12, FBXL13, FBXL14, FBXL15, FBXL16, FBXL18, FBXL19, FBXL20, FBXL21P, FBXL22, FBXL3, FBXL4, FBXL5, FBXL7, FBXL8, FBXO10, FBXO11, FBXO15, FBXO17, FBXO2, FBXO21, FBXO22, FBXO27, FBXO30, FBXO31, FBXO32, FBXO4, FBXO40, FBXO41, FBXO44, FBXO6, FBXO7, FBXO9, FBXW10, FBXW11, FBXW12, FBXW2, FBXW4, FBXW5, FBXW7, FBXW8, FBXW9, HECTD2, HERC5, HERC6, HUWE1, LMO7, LONRF1, MIB2, MYLIP, NEDD4L, RBBP6, RBCK1, RBX1, RLIM, RNF114, RNF144B, RNF19A, RNF19B, RNF213, RNF217, SIAH1, SIAH2, SKP1, SKP2, SMURF2, SPSB1, TRIM21, TRIM36, TRIM69, TRIP12, UBR2, UNKL, WSB1, ZNRF1, ZNRF2.